bromodomain-containing protein 8
KEGG ortholog K11321
Symbol: BRD8

[Pathways]
ATP-dependent chromatin remodeling (map03082)

[Functional classification]
KEGG Orthology (KO) > Brite Hierarchies > Protein families: genetic information processing > Chromosome and associated proteins
Chromosome and associated proteins > Eukaryotic type > Histone modification proteins > HAT complexes > TIP60 complex

[Genes in model organisms]
Homo sapiens (human): BRD8
Mus musculus (house mouse): Brd8
Drosophila melanogaster (fruit fly): Brd8
Rattus norvegicus (rat): Brd8
Danio rerio (zebrafish): brd8a, brd8b

[References]
Doyon Y et al. Structural and functional conservation of the NuA4 histone acetyltransferase complex from yeast to humans. Mol Cell Biol 24:1884-96 (2004) doi:10.1128/MCB.24.5.1884-1896.2004
